MNXR104129: reaction in the MetaNetX namespace

Reaction: 4 CMP (MNXM1103302) + S4lncl4fn4m2masn (MNXM165144) = 4 CMP-N-acetyl-beta-neuraminate (MNXM1103953) + Lncl4fn4m2masn (MNXM164894)
Not balanced or not checked.
Compounds:
- CMP (MNXM1103302; chebi:60377), C9H12N3O8P, charge -2, SMILES NC1=NC(=O)N([C@@H]2O[C@H](COP(=O)([O-])[O-])[C@@H](O)[C@H]2O)C=C1
- S4lncl4fn4m2masn (MNXM165144; biggM:s4lncl4fn4m2masn)
- CMP-N-acetyl-beta-neuraminate (MNXM1103953; chebi:57812), C20H29N4O16P, charge -2, SMILES CC(=O)N[C@H]1[C@H]([C@H](O)[C@H](O)CO)O[C@](OP(=O)([O-])OC[C@H]2O[C@@H](N3C=CC(N)=NC3=O)[C@H](O)[C@@H]2O)(C(=O)[O-])C[C@@H]1O
- Lncl4fn4m2masn (MNXM164894; biggM:lncl4fn4m2masn)

The same reaction in each source database:
- BiGG S23TN13g: 4 H+ + 4 CMP C9H12N3O8P + S4lncl4fn4m2masn[g] = 4 CMP-N-acetylneuraminate + Lncl4fn4m2masn[g]
